LR-90
Rattus norvegicus, Comparative Toxicogenomics Database, MeSH C485003

LR-90 results in decreased expression of protein:
- Ccn2, Fn1, Tgfb1 (PMID 18317729)
- Ager (PMID 17709884)

LR-90 results in decreased expression of mRNA:
- Ager, Ccn2, Tgfb1 (PMID 18317729)

LR-90 results in decreased activity of protein:
- Rela (PMID 18317729)

Interactions in context:
- LR-90 inhibits the reaction [Streptozocin results in increased expression of ALB protein] (PMID 12845431)
- LR-90 results in decreased phosphorylation of and results in decreased activity of MAPK1 protein (PMID 18317729)
- LR-90 results in decreased phosphorylation of and results in decreased activity of MAPK3 protein (PMID 18317729)
